NAD phosphorylation and dephosphorylation

Organism: Pseudomonas aeruginosa PAO1
Source: PAMDB

Proteins
Alkaline phosphatase (phoA, PA3296)

Metabolites
Adenosine diphosphate; Phosphate; NADH; Water; NADP; NADPH; Hydrogen Ion; Adenosine triphosphate; NAD